DNA-directed RNA polymerase I complex
Organism: Homo sapiens
Complex Portal accession: CPX-2386
Assembly: Heterotridecamer

Catalyzes the transcription of ribosomal RNA from a DNA template by acting as a nucleotidyl transferase that polymerizes ribonucleotides at the 3' end of an RNA transcript synthesizing precursors of rRNAs.

Properties: The complex consists of a horseshoe-shaped core bound by a stalk formed by a single copy of the POLR1F subunit. After the nascent RNA strand separates from the DNA template strand, it is directed into a narrow tunnel approximately16A in diameter, directed by POLR1A and POLR1B. The RNA exit tunnel then widens into a 30A diameter, highly positively charged funnel formed by POLR1A, POLR1B, and the tWH domain of POLR1E , to accommodate the double-stranded RNA.

Gene Ontology: RNA polymerase I complex (GO:0005736); transcription elongation by RNA polymerase I (GO:0006362); rRNA binding (GO:0019843); nucleolar large rRNA transcription by RNA polymerase I (GO:0042790); RNA polymerase I transcription regulatory region sequence-specific DNA binding (GO:0001163); transcription initiation at RNA polymerase I promoter (GO:0006361); termination of RNA polymerase I transcription (GO:0006363); nucleus (GO:0005634); DNA-directed 5'-3' RNA polymerase activity (GO:0003899)

Components:
1. zinc(2+) (CHEBI:29105)
2. POLR1C (DNA-directed RNA polymerases I and III subunit RPAC1, UniProt O15160), 1 copy
3. POLR1G (DNA-directed RNA polymerase I subunit RPA34, UniProt O15446), 1 copy
4. POLR1A (DNA-directed RNA polymerase I subunit RPA1, UniProt O95602), 1 copy
5. POLR1D (DNA-directed RNA polymerases I and III subunit RPAC2, UniProt P0DPB6), 1 copy
6. POLR2E (DNA-directed RNA polymerases I, II, and III subunit RPABC1, UniProt P19388), 1 copy
7. POLR2H (DNA-directed RNA polymerases I, II, and III subunit RPABC3, UniProt P52434), 1 copy
8. POLR2K (DNA-directed RNA polymerases I, II, and III subunit RPABC4, UniProt P53803), 1 copy
9. POLR2F (DNA-directed RNA polymerases I, II, and III subunit RPABC2, UniProt P61218), 1 copy
10. POLR2L (DNA-directed RNA polymerases I, II, and III subunit RPABC5, UniProt P62875), 1 copy
11. POLR1F (DNA-directed RNA polymerase I subunit RPA43, UniProt Q3B726), 1 copy
12. POLR1E (DNA-directed RNA polymerase I subunit RPA49, UniProt Q9GZS1), 1 copy
13. POLR1B (DNA-directed RNA polymerase I subunit RPA2, UniProt Q9H9Y6), 1 copy
14. POLR1H (DNA-directed RNA polymerase I subunit RPA12, UniProt Q9P1U0), 1 copy

EC: 2.7.7.6
Rhea reactions: RHEA:21248
Reactome: R-HSA-73859
PDB structures: 7OBB
EMDB maps: EMD-12795, EMD-12797
Evidence: physical interaction evidence used in manual assertion (ECO:0000353); wwpdb:7OB9
References: PMID 23150253, PMID 34887565